AMDHD2 (Homo sapiens): relations recorded in PathBank
Pathway Commons derived these pairs by rule from the database's reactions. Any PMIDs belong to those reactions, and may not test the pair.

AMDHD2 catalyses a step that precedes the step catalysed by ACSS1; ACSS2 [PMID 10843999, 12623130]; ASPA.